Possible Homo sapiens genes, matched automatically to the figure's text: FAS, CP, AN, DES, TH

Caption: Putative fatty acid synthase pathway of Thraustochytriidae sp. SZU445 with the classical fatty acid synthesis pathway and the polyketide synthase pathway. The enzymes colored blue are present in the classical fatty acid synthase (FAS) and polyketide synthase (PKS) pathways. The enzymes colored green are present in Thraustochytriidae sp. SZU445 and correspond to the classical FAS and PKS pathways. The enzymes colored red are isozymes of dehydrase and isomerase in the PKS pathway that exist in Thraustochytriidae sp. SZU445.
Paper: Genome Sequencing and Analysis of Thraustochytriidae sp. SZU445 Provides Novel Insights into the Polyunsaturated Fatty Acid Biosynthesis Pathway. Xingyu Zhu, et al. Mar Drugs. 2020 Feb;18(2):118. PMC7073664, F7
Pathway figure: Putative fatty acid synthase pathway of Thraustochytriidae sp
